MNXR145533: 2-O-alpha-mannosyl-D-glycerate transport via diffusion (extracellular to periplasm)

Reaction: (2R)-2-O-(alpha-D-mannosyl)-glycerate (MNXM730320) [side 1] = (2R)-2-O-(alpha-D-mannosyl)-glycerate (MNXM730320) [side 2]
Mass and charge balanced. Transport between compartments.

The same reaction in each source database:
- ModelSEED rxn08883 (2-O-alpha-mannosyl-D-glycerate transport via diffusion (extracellular to periplasm); 2-O-alpha-mannosyl-D-glycerate transport via diffusion; MANGLYCtex): alpha-Mannosylglycerate [inside] = alpha-Mannosylglycerate [outside]
